shhb (ZFIN:ZDB-GENE-980526-41)
GO-CAM causal activity model. Organism: Danio rerio.

Annotated activities:
- shhb acts causally upstream of or within endocardial cell differentiation [genetic interaction: PMID 22119054]
- shhb acts causally upstream of or within striated muscle cell development [genetic interaction: PMID 11428131]
- shhb acts causally upstream of or within forebrain development [mutant phenotype: PMID 16452095]
- shhb acts causally upstream of or within embryonic viscerocranium morphogenesis [genetic interaction: PMID 16481351]
- shhb acts causally upstream of or within gliogenesis [genetic interaction: PMID 15539490]
- shhb acts causally upstream of or within neuron fate commitment [genetic interaction: PMID 15539490]
- shhb acts causally upstream of or within neuron differentiation [mutant phenotype: PMID 16502420]
- shhb acts causally upstream of or within embryonic neurocranium morphogenesis [genetic interaction: PMID 16049113]